EFEMP2: pathway-derived functional interactions
Reactome functional interaction network. Organism: Homo sapiens.

EFEMP2 is functionally linked, without direction, to [same complex, shared input] MFAP2, MFAP3, MFAP4, MFAP5, VTN.